Fabp5 (MGI:MGI:101790)
Organism: Mus musculus
Type: Gene Ontology causal activity model

Annotated activities:
- Fabp5 acts causally upstream of or within glucose homeostasis [PMID 12540600]
- Fabp5 acts causally upstream of or within phosphatidylcholine biosynthetic process [PMID 15164767]
- Fabp5 acts causally upstream of or within negative regulation of D-glucose transmembrane transport (occurs in adipocyte) [PMID 12540600]
- Fabp5 acts causally upstream of or within lipid metabolic process [PMID 12540600]
- Fabp5 acts causally upstream of or within glucose metabolic process [PMID 12540600]